Enzyme class EC 3.2.2.-: Hydrolases > Glycosylases > Hydrolyzing N-glycosyl compounds

Members:

- EC 3.2.2.1: purine nucleosidase. a purine D-ribonucleoside + H2O = a purine nucleobase + D-ribose
- EC 3.2.2.2: inosine nucleosidase. inosine + H2O = hypoxanthine + D-ribose
- EC 3.2.2.3: uridine nucleosidase. uridine + H2O = D-ribose + uracil
- EC 3.2.2.4: AMP nucleosidase. AMP + H2O = D-ribose 5-phosphate + adenine
- EC 3.2.2.5: NAD(+) glycohydrolase. NAD(+) + H2O = ADP-D-ribose + nicotinamide + H(+)
- EC 3.2.2.6: ADP-ribosyl cyclase/cyclic ADP-ribose hydrolase. NAD(+) + H2O = ADP-D-ribose + nicotinamide + H(+)
- EC 3.2.2.7: adenosine nucleosidase. adenosine + H2O = D-ribose + adenine
- EC 3.2.2.8: ribosylpyrimidine nucleosidase. a pyrimidine ribonucleoside + H2O = a pyrimidine nucleobase + D-ribose
- EC 3.2.2.9: adenosylhomocysteine nucleosidase. (1) S-adenosyl-L-homocysteine + H2O = S-(5-deoxy-D-ribos-5-yl)-L-homocysteine + adenine. (2) 5'-deoxyadenosine + H2O = 5-deoxy-D-ribose + adenine. (3) S-methyl-5'-thioadenosine + H2O = 5-(methylsulfanyl)-D-ribose + adenine
- EC 3.2.2.10: pyrimidine-5'-nucleotide nucleosidase. a pyrimidine ribonucleoside 5'-phosphate + H2O = a pyrimidine nucleobase + D-ribose 5-phosphate
- EC 3.2.2.11: beta-aspartyl-N-acetylglucosaminidase. N(4)-(beta-N-acetyl-D-glucosaminyl)-L-asparagine + H2O = N-acetyl-D-glucosamine + L-asparagine
- EC 3.2.2.12: inosinate nucleosidase. IMP + H2O = hypoxanthine + D-ribose 5-phosphate
- EC 3.2.2.13: 1-methyladenosine nucleosidase. 1-methyladenosine + H2O = 1-methyladenine + D-ribose
- EC 3.2.2.14: NMN nucleosidase. beta-nicotinamide D-ribonucleotide + H2O = D-ribose 5-phosphate + nicotinamide + H(+)
- EC 3.2.2.15: DNA-deoxyinosine glycosylase. Hydrolyzes DNA and polynucleotides, releasing free hypoxanthine
- EC 3.2.2.16: methylthioadenosine nucleosidase. S-methyl-5'-thioadenosine + H2O = 5-(methylsulfanyl)-D-ribose + adenine
- EC 3.2.2.17: deoxyribodipyrimidine endonucleosidase. Cleaves the N-glycosidic bond between the 5'-pyrimidine residue in cyclobutadipyrimidine (in DNA) and the corresponding deoxy-D-ribose residue
- EC 3.2.2.18: Transferred entry: 3.5.1.52 (peptide-N(4)-(N-acetyl-beta-glucosaminyl)asparagine amidase)
- EC 3.2.2.19: [protein ADP-ribosylarginine] hydrolase. (1) N(omega)-(ADP-D-ribosyl)-L-arginyl-[protein] + H2O = ADP-D-ribose + L-arginyl-[protein]. (2) N(omega)-(ADP-D-ribosyl)-L-arginine + H2O = ADP-D-ribose + L-arginine
- EC 3.2.2.20: DNA-3-methyladenine glycosylase I. Hydrolysis of alkylated DNA, releasing 3-methyladenine
- EC 3.2.2.21: DNA-3-methyladenine glycosylase II. Hydrolysis of alkylated DNA, releasing 3-methyladenine, 3-methylguanine, 7-methylguanine and 7-methyladenine
- EC 3.2.2.22: rRNA N-glycosylase. Endohydrolysis of the N-glycosidic bond at one specific adenosine on the 28S rRNA
- EC 3.2.2.23: DNA-formamidopyrimidine glycosylase. Hydrolysis of DNA containing ring-opened 7-methylguanine residues, releasing 2,6-diamino-4-hydroxy-5-(N-methyl)formamidopyrimidine
- EC 3.2.2.24: ADP-ribosyl-[dinitrogen reductase] hydrolase. N(omega)-alpha-(ADP-D-ribosyl)-L-arginyl-[dinitrogen reductase] + H2O = L-arginyl-[dinitrogen reductase] + ADP-D-ribose
- EC 3.2.2.25: N-methyl nucleosidase. 7-methylxanthosine + H2O = 7-methylxanthine + D-ribose + H(+)
- EC 3.2.2.26: futalosine hydrolase. futalosine + H2O = dehypoxanthine futalosine + hypoxanthine
- EC 3.2.2.27: uracil-DNA glycosylase. Hydrolyzes single-stranded DNA or mismatched double-stranded DNA and polynucleotides, releasing free uracil
- EC 3.2.2.28: double-stranded uracil-DNA glycosylase. Specifically hydrolyzes mismatched double-stranded DNA and polynucleotides, releasing free uracil
- EC 3.2.2.29: thymine-DNA glycosylase. Hydrolyzes mismatched double-stranded DNA and polynucleotides, releasing free thymine
- EC 3.2.2.30: aminodeoxyfutalosine nucleosidase. 6-amino-6-deoxyfutalosine + H2O = dehypoxanthine futalosine + adenine
- EC 3.2.2.31: adenine glycosylase. Hydrolyzes free adenine bases from 7,8-dihydro-8-oxoguanine:adenine mismatched double-stranded DNA, leaving an apurinic site
- EC 3.2.2.n1: cytokinin riboside 5'-monophosphate phosphoribohydrolase. (1) N(6)-(dimethylallyl)adenosine 5'-phosphate + H2O = N(6)-dimethylallyladenine + D-ribose 5-phosphate. (2) 9-ribosyl-trans-zeatin 5'-phosphate + H2O = trans-zeatin + D-ribose 5-phosphate
